Caption: Concept-based map illustrating putative interactions between light regime (non-blue light: yellow background; blue light: blue background), plant responses and responses of Pseudomonas sp. based on the results obtained and including literature knowledge. Pathways for biosurfactant and biofilm formation are based on Kyoto Encyclopedia of Genes and Genomes (KEGG) map02025 “Biofilm formation–Pseudomonas aeruginosa” (http://www.kegg.jp/kegg-bin/highlight_pathway?scale=1.0&map=map02025&keyword=biofilmPseudomonas). The yellow framed boxes on the left display pathways involved into biofilm formation and the dotted arrows link to the main signaling cascades. The C4-HSL = N-butyryl-l-homoserine lactone, links to the Rhl-system = two lux-type quorum sensing systems, and further to the Las-system. In Pseudomonas aeruginosa this is consisting of two components, namely an autoinducer synthesizing acyl homoserine lactone (AHL) from methionine and a transcriptional controller and mediates the formation of C4-HSL (N-butanoyl homoserine) which enables communication between bacterial cells among others biofilm formation. Interlinked between these the MvfR = transcriptional regulator moderating the expression of QS-based virulence factors, mediates a feedback system. The QS, quorum sensing, also acts into the Las-system impacting together with the Gac, global regulatory system for activation of antibiotic and cyanide synthesis, the RmsA, small RNA binding protein; the Gac/Rms pathway allows the organism to switch between primary and secondary metabolism; c-di-GMP, Bis-(3′–5′)-cyclic dimeric guanosine monophosphate, then also majorly acts on processes of the biofilm formation via impacting features like Polysaccharide formation, alginate biosynthesis, etc. According to the experimental findings, it is clear, that blue light regimes impacts several features of bacterial habit in the indicated way. However, it needs further investigation to identify the molecular mechanisms and locations of these influences.
Paper: Dining in Blue Light Impairs the Appetite of Some Leaf Epiphytes. Beatrix W. Alsanius, et al. Front Microbiol. 2021;12:725021. PMC8558677, F8
Pathway figure: Dining in Blue Light Impairs the Appetite of Some Leaf Epiphytes
